# adrenergic receptor alpha-2C
KEGG ortholog K04140
Symbol: ADRA2C

Pathways
* cGMP-PKG signaling pathway (map04022)
* Neuroactive ligand-receptor interaction (map04080)
* Hormone signaling (map04081)
* Neuroactive ligand signaling (map04082)

Functional classification
* KEGG Orthology (KO) > Brite Hierarchies > Protein families: signaling and cellular processes > G protein-coupled receptors
* G protein-coupled receptors > Rhodopsin family > Biogenic amine > Adrenaline

Genes in model organisms
* Homo sapiens (human): ADRA2C
* Mus musculus (house mouse): Adra2c
* Rattus norvegicus (rat): Adra2c
* Danio rerio (zebrafish): adra2c, adra2da, adra2db

Cross-references
* GO: 0004938

References
* Regan JW et al. Cloning and expression of a human kidney cDNA for an alpha 2-adrenergic receptor subtype. Proc Natl Acad Sci U S A 85:6301-5 (1988) PMID:2842764
